RIP1 COMES BACK TO LIFE AS A CELL DEATH REGULATOR IN TNFR1 SIGALING
RIP1 COMES BACK TO LIFE AS A CELL DEATH REGULATOR IN TNFR1 SIGALING. Marie Anne O’Donnell, et al. FEBS J. ;278(6):877-887. PMC3051001, Figure 1

There are two cell death checkpoints in the TNFR1 pathway. In the first checkpoint, ubiquitination of RIP1 by the E3 ligases TRAF2, cIAP1 and cIAP2 hinders RIP1 from binding cell death molecules early after TNF stimulation. This checkpoint does not require new protein synthesis. In the second checkpoint, NFκB activation by ubiquitinated RIP1 leads to the production of new proteins that can block cell death, keeping cells alive in the long-term, which explains why cell survival is the default outcome of TNFR1 signaling. However, when cell death is desirable, the early checkpoint can be rapidly altered by ligation of the other TNFR family members, which trigger degradation of the E3 ligases. Non-ubiquitinated RIP1 becomes a pro-death signaling molecule and quickly binds caspase-8 to initiate apoptosis. If caspase activity is blocked, RIP1 binds RIP3 and triggers the back-up cell death pathway by programmed necrosis. Ubiquitination controls the switch between RIP1’s pro-life and pro-death activity: this resolves the NFκB paradox – ubiquitination of RIP1 prevents TNFR1 from triggering cell death until an effective pro-survival gene expression program has been implemented.NFκB activated by TNFR1 drives expression of immune and inflammatory genes during responses to pathogens. Some pathogens attempt to block NFκB and dampen down inflammation, in order to prolong the survival of infected cells. The other TNFRs like TNFR2 can unmask the pro-death activity of RIP1 and trigger pro-inflammatory necrotic death. This co-operation between the TNFRs allows TNFR1 to circumvent the immune evasion strategies used by pathogens to block NFκB activity or apoptosis.

Text mining of the figure suggests these Homo sapiens genes: TNF, CD40, TRAF2
